Events in order:
1. Molecular initiating event: Activation, PPARα [molecular level]
2. Key event: Increase, Phenotypic enzyme activity [cellular level]
3. Key event: Increase, cell proliferation (hepatocytes) [cellular level]
4. Key event: Increase, Clonal Expansion of Altered Hepatic Foci [cellular level]
5. Adverse outcome: Increase, hepatocellular adenomas and carcinomas [tissue level]

Causal links:
- Activation, PPARα -> Increase, Phenotypic enzyme activity (adjacent, evidence high, quantitative understanding high)
- Increase, Phenotypic enzyme activity -> Increase, cell proliferation (hepatocytes) (adjacent, evidence high, quantitative understanding moderate)
- Increase, cell proliferation (hepatocytes) -> Increase, Clonal Expansion of Altered Hepatic Foci (adjacent, evidence high, quantitative understanding moderate)
- Increase, Clonal Expansion of Altered Hepatic Foci -> Increase, hepatocellular adenomas and carcinomas (adjacent, evidence high, quantitative understanding moderate)
- Activation, PPARα -> Increase, cell proliferation (hepatocytes) (non-adjacent, evidence high, quantitative understanding high)
- Activation, PPARα -> Increase, hepatocellular adenomas and carcinomas (non-adjacent, evidence high, quantitative understanding high)
- Increase, cell proliferation (hepatocytes) -> Increase, hepatocellular adenomas and carcinomas (non-adjacent, evidence high, quantitative understanding high)

Prototypical stressors: pirinixic acid (CAS 50892-23-4); Clofibrate (CAS 637-07-0); Bis(2-ethylhexyl) phthalate (CAS 117-81-7); Nafenopin (CAS 3771-19-5); ciprofibrate (CAS 52214-84-3); Gemfibrozil (CAS 25812-30-0); PERFLUOROOCTANOIC ACID; Bezafibrate (CAS 41859-67-0); Fenofibrate (CAS 49562-28-9)

Taxa (evidence): mouse (high), rat (high)
Life stages: Adult (high)
Sex: Male (high), Female (high)

Name: PPARα activation leading to hepatocellular adenomas and carcinomas in rodents
Adverse outcome pathway 37, AOP-Wiki. Short name: PPARalpha-dependent liver tumors in rodents
OECD status: Under Development

Abstract:
Several therapeutic agents and industrial chemicals induce liver tumors in rats and mice through the activation of the peroxisome proliferator-activated receptor alpha (PPARα). The molecular and cellular events by which PPARα activators induce rodent hepatocarcinogenesis have been extensively studied and elucidated. The weight of evidence relevant to the hypothesized AOP for PPARα activator-induced rodent hepatocarcinogenesis is summarized here. Chemical-specific and mechanistic data support concordance of temporal and dose–response relationships for the key events associated with many PPARα activators including a phthalate ester plasticizer di(2-ethylhexyl)phthalate (DEHP) and the drug gemfibrozil. The key events (KE) identified include the MIE – PPARα activation measured as a characteristic change in gene expression, KE2 – increased enzyme activation, characteristically those involved in lipid metabolism and cell cycle control, KE3 – increased cell proliferation, KE4 – selective clonal expansion of preneoplastic foci, and the AO – – increases in hepatocellular adenomas and carcinomas. Other biological factors modulate the effects of PPARα activators.These modulating events include increases in oxidative stress, activation of NF-kB, and inhibition of gap junction intercellular communication. The occurrence of hepatocellular adenomas and carcinomas is specific to mice and rats. The occurrence of the various KEs in hamsters, guinea pigs, cynomolgous monkeys are generally absent.

Background:
During the 1970s, an increased incidence of hepatocellular adenomas and carcinomas was observed in rodents treated with a variety of seemingly disparate chemicals. The common effect was an increase in the number and size of peroxisomes and these substances were labeled ‘‘peroxisome proliferators’’ (Rao & Reddy, 1996). Peroxisomes are subcellular organelles involved in long chain fatty acid catabolism through the β-oxidation cycle (de Duve, 1996). Peroxisomes increase in number and/or size following exposure to substances that perturb fatty acid homeostasis. These substances include marketed pharmaceutical agents and drug candidates, phthalate ester plasticizers or their metabolites, herbicides , solvents and perfluorinated chemicals (Klaunig et al., 2003). Hepatocellular hypertrophy and hyperplasia, changes in apoptosis rates, Kupffer cell activation, and oxidative stress were also observed following chronic exposure of rats and mice to peroxisome proliferators (Corton, 2010).
The peroxisome proliferator-activated receptor α (PPARα) was identified after cloning from mouse DNA (Issemann & Green, 1990). PPARα along with the PPARb/d and PPARg subtypes are ligand-activated transcription factors with both DNA-binding and ligand-binding domain with variation in tissue distribution, expression during development, ligand specificity, and biological function. PPARα is expressed in metabolically active tissues, including the liver, kidney, brown fat and heart, which exhibit pleiotropic responses to peroxisome proliferators. The biological functions and role in chemical effects of PPARα has been facilitated by the PPARα-null mouse the experimental use of which revealed that a functional PPARα was required for the obseved phenotypic effects and led to the identification of the genes involved in lipid catabolism, lipid transport, peroxisome proliferation and hepatocellular adenomas and carcinomas (Corton, 2010; Lee et al., 1995).
Like other nuclear receptors, PPARα forms a heterodimer before translocating to the nucleus. with another nuclear receptor family member, retinoid X receptor (RXR), the receptor for 9-cis-retinoic acid. The PPARα-RXR heterodimer binds to peroxisome proliferator response elements (PPREs) usually found in the promoter or enhancer regions. The PPRE consensus sequence consists of the sequence 5’-AACT AGGTCA A AGGTCA-3’ with PPARα occupying the 5’ position. After agonist binding to PPARα, co-repressors dissociate from the complex leading to de-acetylation, chromatin remodeling to enable transcription (Escher & Wahli, 2000; Göttlicher et al., 1992; Moreno et al. 2010).

Evidence for chemical initiation (Activation, PPARα):
Fibrates are ligands of PPARα (Staels et al. 1998).
Phthalates
MHEP (CAS 4376-20-9) directly binds in vitro to PPARα (Lapinskas et al. 2005) and activates this receptor in transactivation assays PPARα (Lapinskas et al. 2005), (Maloney and Waxman 1999), (Hurst and Waxman 2003), (Bility et al. 2004), (Lampen, Zimnik, and Nau 2003), (Venkata et al. 2006) ]. DEHP (CAS 117-81-7) has not been found to bind and activate PPARα (Lapinskas et al. 2005), (Maloney and Waxman 1999). However, the recent studies shown activation of PPARα (ToxCastTM Data).
Notably, PPARα are responsive to DEHP in vitro as they are translocated to the nucleus (in primary Sertoli cells) (Dufour et al. 2003), (Bhattacharya et al. 2005). Expression of PPARα [mRNA and protein] has been reported to be also modulated by phthtalates: (to be up-regulated in vivo upon DEHP treatment (Xu et al. 2010) and down-regulated by Diisobutyl phthalate (DiBP) (Boberg et al. 2008)).
Perfluorooctanoic Acid (PFOA) is known to activate PPARα (Vanden Heuvel et al. 2006).
Organotin
Tributyltin (TBT) activates all three heterodimers of PPAR with RXR, primarily through its interaction with RXR (le Maire et al. 2009)

Overall assessment:
Molecular Initiating Event - PPARα activation
The MIE was characterized using two types of measurements: the earliest is the genomic changes representing the activation of PPARα; (Rooney et al., 2018; Corton et al., 2020; Hill et al., 2020; Lewis et al., 2020) Previously, increases in enzyme activity were used as a measure of PPARα activation . (Liu et al., 1996; David et al., 1999; Isenberg et al., 2000; Klaunig et al., 2003; Kondo et al., 2019)
Microarray profiling was used to show that alteration of gene expression following PPARα activation was almost completely abolished in PPARα-null mice s (Anderson et al., 2001, 2004a,b; Corton et al., 2004; Rosen et al.,2008a,b; Woods et al., 2007c; Ren et al., 2009, 2010; Rosen et al., 2008, 2010; Rosen et al., 2017). The genes that were dependent on PPARα were those involved in lipid homeostasis and the cell cycle.
The development of large gene expression databases TG-GATEs and DrugMatrix enabled that statistical analysis of whole genome expression profiles that form the basis of the genomic MIEs (Svoboda et al., 2019; Igarashi et al., 2015) From these data, A gene expression signature of 131 PPARα-dependent genes was built using microarray profiles from the livers of wild-type and PPARα-null mice. A quantitative measure of this expression signature is a measure of similarity/correlation between the PPARα signature and positive and negative test sets is provided by the Running Fisher test (Kupershmidt et al., 2010; Rooney et al., 2018; Corton et al., 2020).
Key Event #2 - Increased Phenotypic Enzyme Activity
Increased activity in acyl coenzyme A oxidase, peroxisomal beta-oxidase, carnitine acetyl transferase, catalase and others have been observed uniformly in rats and mice following PPARα activation (Corton et al. 2014; Cunningham et al. 2010; Klaunig et al. 2003; NTP, 2007).
Key Event #3 - Increased Cell Proliferation
Increased cell proliferation is observed following PPARα and is measured by increases in BrdU labeling index or liver weight. great deal of work has been conducted to identify the mechanistic events that lead to alterations in cell growth by PPARα activators. Early studies focused mainly on growth factors secreted from Kupffer cells are activated by PPARα activation and may secrete tumor necrosis factor α (TNFα), interleukin-1α (IL-1α), interleukin-1β (IL-1β) and likely other cytokines (Bojes et al., 1997; Rolfe et al.,1997 Holden et al., 2000). Cell proliferation following PPARα did not occur in vivo with pretreatment with antibodies to either TNFα or TNFα receptor 1 (TNFR1) nor in PPARα null mice (West et al., 1999; Bojes et al., 1997; Rolfe et al.,1997 Anderson et al., 2001; Lawrence et al., 2001b).
PPARα reduces expression of the miRNA let-7c in the liver that, in turn, reduces the expression of the c-Myc gene. The resulting increased c-Myc expression is likely a causal factor in increased cell proliferation following PPARα activation (Shah et al., 2007; Qu et al., 2014)
Key Event #4 - Clonal Expansion of Altered Hepatic Foci
ATPase-negative foci and basophilic foci were observed following occurrence of the MIE in rats (Marsman & Popp, 1994).
PPARα activators promote the growth of chemically- and spontaneously-induced lesions through enhanced cell replication (Cattley & Popp, 1989; Cattley et al., 1991; Isenberg et al., 1997; Marsman et al., 1988). ATPase-negative foci and GGT- weakly basophilic foci were observed following occurrence of the MIE in rats but GGT+ and GST-P+ foci were not observed (Grasl-Kraupp et al. 1993c; Marsman & Popp, 1994).
PPARα activators increase cell proliferation in AHF to about half-again that of normal cells measured by labeling index (Grasl-Kraupp et al. 1993b). Continued exposure to PPARα activators causes selective increases in DNA replication within these liver foci in comparison to normal hepatocytes (Isenberg et al., 1997).
Although, apoptosis was found to be increased in both normal cells and AHF by PPARα activation, the increase in foci cell proliferation was sufficient to outweigh the increase in focal apoptosis (Isenberg et al., 1997).
Adverse Outcome - Hepatocellular tumors in mice and rats
Increases in hepatocellular adenomas and carcinomas has been observed in both rats and mice in a dose-dependent fashion after treatment with PPARα activators. Corton et al. (2014) provide a summary of the dose-response data for di-2-ethylhexyl phthalate (DEHP). Similar increases have been observed after treatement with other PPARα activators. The section on Quantitative Understanding below presents some of these data.

Domain of applicability:
Sex Differences in PPARα activators
For some PPARα activators, differences in the carcinogenic effects can be observed in both rats and mice (Astill et al., 1996; Butala et al., 1997; Kluwe et al., 1985; Gold and Zeiger, 1997; Hollander and Wiegand, 1978; Malley et al., 1995; Shirasu 1987a, 1987b; U.S. EPA, 2000a, 2000b) These differences may reflect variation in the formation of a metabolite that activates PPARα.
PPARα Activation in the Fetus, Neonate and Adult
PPARα mRNA and protein has been detected in the fetuses of both rats and mice prior to birth (Balasubramaniyan et al. 2005; Beck et al. 1992). Assembly of peroxisomal proteins into peroxisomes and peroxisomal enzyme activity are detectable in late gestation Stefanini et al. 1989; Wilson et al., 1991). Catalase and palmitoyl CoA oxidase activities were first detected in the GD15 Wistar rat fetus (Cibelli et al., 1988).
Stefanini et al. (1995) found no statistically significant differences in numerical density or volume density of peroxisomes in livers of 14-, 21-, or 35-day F344 rat neonates and no differences between neonate groups and adult females. No differences were found between 14- or 21-day neonates or between these groups and adult F344 rats in peroxisomal β-oxidation; the numerical density and volume density of liver peroxisomes were also comparable among groups (Stefanini et al., 1999). No differences were reported for the specific volume density among 7-, 8.5-, 10-, 13-, or 17-day Wistar-derived rat neonates or compared with adults (Wiebel et al., 1969; Staubli et al., 1977).
Direct exposure of the neonate to PPARα agonists results in an increase in peroxisomal enzyme activities and an increase in the numerical density or volume of peroxisomes; the increases in these parameters are comparable to those observed in young adult or adult rats (Staubli et al., 1977; Dostal et al., 1987; Yamoto et al., 1996; Yu et al., 2001).
Species Differences in PPARα Activation
Whilst mice and rats are responsive to PPARα activator-induced liver cancer and associated responses, hamsters, guinea pigs, and primates, including humans, are less sensitive (Ashby et al., 1994; Bentley et al., 1993; Cattley et al., 1998; Doull et al., 1999).
In side-by-side assays human PPARα were less sensitive than rodent PPARα to chemical activation. Hypolipidemic agents and environmental chemicals activated rat or mouse PPARα with greather potency and greater efficacy than human PPARα (Takacs & Abbott, 2007; Maloney & Waxman, 1999; Lapinskas et al., 2005)

Essentiality of the key events:
Transgenic or knockout animals can often provide a powerful counterfactual demonstration supporting the identification of a KE (Phillips and Goodman 2006; Simon et al. 2014) Such work demonstrates the necessity of a given KE studies show that preventing a given KE also prevents the occurrence of downstream KEs. Hence, the PPARα-null mouse has provided critical evidence identifying the MIE as well as subsequent downstream KEs.
Global gene expression profiling revealed that alteration of gene expression following PPARα-activation was almost completely abolished in PPARα-null mice at multiple time points (Anderson et al., 2004a,b; Corton et al., 2004; Li et al. 2018; Woods et al., 2007; Rosen et al., 2008. 2010, 2017; Sanderson et al. 2008; Ren et al., 2010; Wang et al. 2020). Following PPARα activation, wild-type mice exhibited increased hepatocyte proliferation compared to untreated controls and no increase was observed in PPARα-null mice (Peters et al., 1997, 1998; Valles et al., 2003; Laughter et al., 2004; Wolf et al., 2008). Apoptosis was suppressed in hepatocytes from wild-type mice but not in those from the knockouts (Hasmall et al., 2000). Finally, chronic treatment with PPARα activators resulted in 100% incidence of hepatocellular tumor in wild-type mice but the knockouts remained unaffected (Peters et al., 1997; Hays et al., 2005).
KE#2, increased enzyme activity, KE#3, increased cell proliferation and KE#4, clonal expansion of preneoplastic lesions have been recognized as KEs in many carcinogenic modes of action and are not specific to PPARα activation.
Finally, in an initiation-promotion study, 25% of wild-type mice receiving only diethylnitrosamine (DEN) developed tumors (25%) whereas 63% of wild-type mice receiving both DEN and a PPARα activator developed tumors. (Glauert et al., 2006).

Weight of evidence:
Evidence supporting PPARα activation as the MIE
- All PPARα activators exhibit a characteristic genomic signature that was used to characterize the MIE (Corton et al. 2020; Hill et al. 2020; Rooney et al. (2018).
- The potency of PPARα activation is roughly proportional to the potency of the chemical as an inducer of the liver tumor response (Klaunig et al., 2003).
- Characteristic gene expression changes do not occur in PPARα-null mice (Anderson et al., 2004a,b; Corton et al., 2004; Rosen et al.,2008, 2017; Ren et al. 2009, 2010; Woods et al., 2007c).
Evidence supporing KE2 - Increased enzyme activity
- Increased activity of lipid metabolizing enzymes following PPARα has been repeated demonstrated (Amacher et al 1997; Klaunig et al. 2003; Belury et al. 1998; Corton et al. 2000).
Weaknesses in the evidence
- Hepatocytes from PPARα-null mice can respond PPARα activators if adjacent to wild-type hepatocytes (Weglarz & Sandgren, 2004).
Evidence supporting KE3 - Increased Cell Proliferation
- PPARα activators increase cell proliferation.
- Increases in cell proliferation after exposure to a number of PPARα activators were abolished in PPARα-null mice.
Evidence supporting KE4 - Clonal Expansion of altered foci
- Clonal expansion is consistently induced in mice and rats by diverse PPARα activators (Marsman & Popp 1994).
- Clonal expansion and the appearance of foci and tumors by PPARα activators were not observed in PPARα-null mice after exposure to PPARα activators (Hays et al. 2005; Peters et al. 1997).
Evidence supporting the AO - Hepatocellular Adenomas and Carcinomas
- Chronic treatment with PPARα activators produced hepatocellular neoplasia in 100% of wild-type mice and not in PPARα-null mice (Hays et al., 2005; Peters et al., 1997).
Strength and Specificity of the Evidence
The activation of PPARα is specific this AOP, (AOP 37) whereas the downstream key events are common to the neoplastic process in the rodent liver, e.g AOP 107 and AOP 41. Data supporting each key event were determined to be strong in that several studies support that key event as part of the AOP using multiple PPARα activators from multiple laboratories with no or limited evidence of contradiction.

Quantitative considerations:
To understand the dose-response of the PPARα genomic MIE over time, the level of MIE activation of seven most active substances from the TG-GATEs database were fit to a gain-loss model used a dose range normalized over the range of zero to one at each of the time-points, i.e., 3, 6 and 9 hours and 1, 3, 7, 14 and 28 days. The gain-loss model is shown below as Eq. 1 (Watt and Judson, 2018).
Gain-loss function. mu[i] = response at the ith dose; x[i] = the ith dose; tp = maximal response as -log(p-value); gw = Hill parameter for gain; ga = dose at the half-maximal gain; lw = Hill parameter for loss; la = dose at the half maximal loss. The model was applied without constraints.
The gain-loss model was chosen because the response variable -log(p-value) from the Running Fisher test did not increase monotonically with dose. This model provided a flexible means of fitting all dose responses for the PPARα agonists in the TG-GATES database at all times. The fits were compared to the data and both visual comparisons and calculated AICs revealed very good fits. The fitted curves were plotted against both dose and time in both 2D and 3D surface plots.
As noted, for all substances, MIE activation does not rise monotonically over dose or time. These fluctuations are likely due to variations in cofactor availability or access to the site of transcription (Gaillard et al., 2006; Koppen et al., 2009; Kupershmidt et al., 2010; Ong et al., 2010; Chow et al., 2011; De Vos et al., 2011; Simon et al., 2015).
A more extensive analysis was conducted for the three PPARalpha agonists shown above to understand the KERs between the genomic MIE and downstream KEs. For all these analyses, the MIE response at 7 days was chosen as the most representative due to the generally steeper response. The 7 day response was also steepest for the PPARalpha activators fenofibrate, benzbromarone, benzodiarone and simvastatin (not shown).
Relationship between the Genomic MIE and Tumor Frequency
To assess this relationship, the dose-response of all three PPARalpha activation at all times measured in the TG-GATES database were plotted along with the corresponding tumor frequency.
Figure. Comparison of the Genomic MIE at all time points from TG-GATES compared to tumor frequency. The 7-day Genomic MIE used in the analyses below is shown with a thick violet line. The tumor frequencies are shown with dashed lines. For clofibrate, the tumor plots show hepatocellular tumors in males and female. For gemfibrozil, the tumor plot shows hepatocellular carcinomas. For WY-14,643, the tumor plot shows the tumor frequency from combined studies in the carcdb at https://carcdb.lhasalimited.org/carcdb-frontend/
The apparent potency of Gemfibrozil (middle plot) increased with time. This trend was weaker for Clofibrate. For gemfibrozil, the potency was higher than the other two PPARalpha activators at all time points. For all chemicals, the efficacy of the MIE response at the 7-day time point is generally proportional to the tumor frequency at the highest dose and is apparent in the table below. The value for efficacy was tp in the gain-loss equation
Comparison of Efficacy Values for three PPARalpha activators at a range of time points
Time point | Clofibrate | Gemfibrozil | WY-14,643
3h | 6.36 | 3.73 | 37.7
6h | 11.4 | 4.49 | 42.8
9h | 18.9 | 24.6 | 48.6
24h | 20.8 | 29.7 | 51.4
3d | 20.7 | 19.4 | 50.2
7d | 23.6 | 20.3 | 62.0
14d | 23.2 | 35.0 | 54.7
28d | 40.4 | 18.4 | 53.5
Max. Tumor Freq. | 0.26 | 0.36 | 1.0
KERs for PPARalpha Activation by Clofibrate
The figure below displays the analysis.
KER Figure for Clofibrate. A. Detailed surface plot of the genomic MIE in dose and time. B. Dose-response plots of the genomic MIE (solid line and open circles) and the tumor response in males and female rats from Hartig et al. (1982) (dotted line and gender symbols). C. Equation and parameters for the genomic MIE response at 7 d. D. KERs between the MIE and measures of subsequent KEs. Top: KE#1: Peroxisome volume % of the liver vs. MIE; Upper and lower middle: KE#2: liver weight and labeling index v. MIE. Both are measures of cell proliferation. Bottom: tumor respose in males and female rats v. the MIE response. The dotted lines in this plot and in B are the second order multistage model fits to the tumor response data.
The KER between the MIE and the AO is revealed by plots B and the bottom panel in D: tumors don't occur until the MIE is sustained at an MIE level of between 10 and 15. Fatty acid CoA oxidase is a lipid metabolizing enzyme and thus a measure of KE#1 and rises more steeply in female rats. The two responses measuring KE#2 also show male-female differences. Labeling index is a measure of cell proliferation and rises more steeply than in females with increasing MIE levels. Liver weight, another measure of KE#2 changes little in females and more in males, consistent with labeling index, which is a more direct measure of cell proliferation. The tumor response in both males and females trends upward somewhere between and MIE level of 10 to 15. Specifying a response level related to tumors would require a bioassay with more doses.
KERs for PPARalpha Activation by Gemfibrozil
The figure below displays the analysis.
KER Figure for Gemfibrozil. A. Detailed surface plot of the genomic MIE in dose and time. B. Dose-response plots of the genomic MIE (solid line and open circles) and the tumor response in males and female rats from pooled data (dotted line and gender symbols). C. Equation and parameters for the genomic MIE response at 7 d. D. KERs between the MIE and measures of subsequent KEs. Top: KE#1: Peroxisome volume % of the liver vs. MIE; Upper and lower middle: KE#2: liver weight and labeling index v. MIE. Both are measures of cell proliferation. Bottom: tumor respose in males and female rats v. the MIE response. The dotted lines in this plot and in B are the second order multistage model fits to the tumor response data.
The KER between the MIE and the AO is revealed by plots B and the bottom panel in D: the MIE reaches a plateau at an MIE level of 20 corresponding to a dose of 30 mg/kg/d; an increase in the frequency of neoplastic nodules to 4% occurs at this dose and MIE level; an increase in the frequency of carcinomas to 8% also occurs at this dose level. At a dose of 100 mg/kg/d corresponding to the plateau value of the MIE at 20, the frequency of neoplastic nodules rises to 36% and for carcinomas to 10%.
The steepness in the rise of the MIE between doses of 0 and 30 mg/kg/d occurs along with any level of increase in downstream KEs. In the four graphs in D, Acyl CoA oxidase is a lipid metabolizing enzyme and thus a measure of KE#1 and continues to rise at the plateau level of the MIE. Labeling index as a measure of KE#2 continued to rise from 4% in controls to 26% at a dose of 510 mg/kg/d. At the highest dose of 1300 mg/kg/d, the MIE was at the plateau level of 20 and Labeling Index was 7%. Relative Liver weight, a less direct measure of KE#2, rose to between 55 and 60 mg liver / g BW and remained at the level at the three highest doses with the same MIE level of 20 (Cunningham et al. 2010)
The tumor response was evident only in male rats. (Fitzgerald et al. 1981). Specifying a range of the MIE corresponding to an increase in tumors because of the apparently steep dose-response curve of the MIE [B], and the lack of any doses between 0 and 30 in either the TG-GATES database or the bioassay (Corton et al. 2020; Fitzgerald et al. 1981; Hill et al. 2020; Rooney et al. 2018).
KERs for PPARalpha Activation by WY-14,643
The figure below displays the analysis.
KER Figure for WY-14,643. A. Detailed surface plot of the genomic MIE in dose and time. B. Dose-response plots of the genomic MIE (solid line and open circles) and the tumor response in males and female rats from pooled data (dotted line and gender symbols). C. Equation and parameters for the genomic MIE response at 7 d. D. KERs between the MIE and measures of subsequent KEs. Top: KE#1: Peroxisome volume % of the liver vs. MIE; Upper and lower middle: KE#2: liver weight and labeling index v. MIE. Both are measures of cell proliferation. Bottom: tumor respose in males and female rats v. the MIE response. The dotted lines in this plot and in B are the second order multistage model fits to the tumor response data.
The combined tumor response was obtained from the carcdb at https://carcdb.lhasalimited.org/carcdb-frontend/. Because the studies used no more than three dose levels (and a single dose in some), the results from four of the studies were combined. The table below shows the dose response and primary sources.
Dose (mg/kg/d) | N | Incidence | ftumor | LCL | UCL | Sources
0 | 156 | 0 | 0.00 | 0.00 | 0.02 | Hayashi et al. 1994; Lalwani et al. 1981; Marsman & Popp 1984; Reddy et al. 1979
14.2 | 20 | 3 | 0.15 | 0.03 | 0.38
20 | 20 | 11 | 0.55 | 0.32 | 0.77
40 | 37 | 35 | 0.95 | 0.82 | 0.99
80 | 14 | 14 | 1.00 | 0.77 | 1.00
The MIE rises steeply and falls less steeply with increasing dose (A). The KER between the MIE and the AO is revealed by plots B and the bottom panel in D: the MIE reaches a plateau at an MIE level of over 30 corresponding to a dose of 10 mg/kg/d; an increase in the frequency of combined liver tumors to 15% occurs a dose of 14 mg/kg/d. Tumor frequency increases monotonically with dose and the MIE falls slightly to about 26 over the dose range of 10 to 100.
The KER between the MIE and the AO is revealed by plots B and the bottom panel in D: the MIE reaches a plateau at an MIE level of over 30 corresponding to a dose of 10 mg/kg/d; an increase in the frequency of combined liver tumors to 15% occurs a dose of 14 mg/kg/d. Tumor frequency increases monotonically with dose and the MIE falls slightly to about 26 over the dose range of 10 to 100. At a dose of 100 mg/kg/d corresponding to the plateau value of the MIE at 20, the frequency of neoplastic nodules rises to 36% and for carcinomas to 10%.
Similar to the KERs for Gemfibrozil, increases in KE#1 were not observed until the peak of the MIE response and continued as dose continued to rise (D, upper plot).

Potential applications:
This AOP has no potential application for human risk assessment save to provide a case example of the mode of action of a type of non-genotoxic carcinogen (Wolf et al. 2019; Doe et al. 2019; Cohen et al. 2019). The application to ecological risk assessment is also unlikely. Although some PPARα activators occur in the enviroment, e.g. perfluorinated chemicals, the levels may not be sufficient to produce effects in wild rodent populations.
Several large retrospective epidemiological studies observed no elevated risk of death from liver cancer associated with chronic treatment with PPARα activatorsr (Peters et al., 2005). Over a decade of chronic use of these pharmaceuticals was not associated with liver tumors in large human cohorts (Frick et al., 1987; Huttunen et al., 1994).
PPARα activators do not induce cell proliferation or suppress apoptosis in human hepatocytes cultured in vitro (Goll et al., 1999; Hasmall et al., 1999, 2000b; Perrone et al., 1998; Williams & Perrone, 1995). In non-human primates, PPARα activators did not induce cell proliferation in vitro or in vivo (Doull et al., 1999).
In summary, humans are not responsive to the effects of PPARα activators as are mice and rats.

References:
Amacher, D. E., Beck, R., Schomaker, S. J., & Kenny, C. V. (1997). Hepatic microsomal enzyme induction, beta-oxidation, and cell proliferation following administration of clofibrate, gemfibrozil, or bezafibrate in the CD rat. Toxicol Appl Pharmacol, 142(1), 143-150. https://doi.org/10.1006/taap.1996.8007
Anderson, S. P., Dunn, C., Laughter, A., Yoon, L., Swanson, C., Stulnig, T. M., Steffensen, K. R., Chandraratna, R. A., Gustafsson, J. A., & Corton, J. C. (2004a). Overlapping transcriptional programs regulated by the nuclear receptors peroxisome proliferator-activated receptor alpha, retinoid X receptor, and liver X receptor in mouse liver. Mol Pharmacol, 66(6), 1440-1452. https://doi.org/10.1124/mol.104.005496
Anderson, S. P., Dunn, C. S., Cattley, R. C., & Corton, J. C. (2001a). Hepatocellular proliferation in response to a peroxisome proliferator does not require TNFalpha signaling. Carcinogenesis, 22(11), 1843-1851. https://doi.org/10.1093/carcin/22.11.1843
Anderson, S. P., Dunn, C. S., Cattley, R. C., & Corton, J. C. (2001b). Hepatocellular proliferation in response to a peroxisome proliferator does not require TNFalpha signaling. Carcinogenesis, 22(11), 1843-1851. https://doi.org/10.1093/carcin/22.11.1843
Anderson, S. P., Howroyd, P., Liu, J., Qian, X., Bahnemann, R., Swanson, C., Kwak, M. K., Kensler, T. W., & Corton, J. C. (2004b). The transcriptional response to a peroxisome proliferator-activated receptor alpha agonist includes increased expression of proteome maintenance genes. J Biol Chem, 279(50), 52390-52398. https://doi.org/10.1074/jbc.M409347200
Ashby, J., Brady, A., Elcombe, C. R., Elliott, B. M., Ishmael, J., Odum, J., Tugwood, J. D., Kettle, S., & Purchase, I. F. (1994). Mechanistically-based human hazard assessment of peroxisome proliferator-induced hepatocarcinogenesis. Hum Exp Toxicol, 13 Suppl 2, S1-117. https://doi.org/10.1177/096032719401300201
Balasubramaniyan, N., Shahid, M., Suchy, F. J., & Ananthanarayanan, M. (2005). Multiple mechanisms of ontogenic regulation of nuclear receptors during rat liver development. Am J Physiol Gastrointest Liver Physiol, 288(2), G251-60. https://doi.org/10.1152/ajpgi.00351.2004
Beck, F., Plummer, S., Senior, P. V., Byrne, S., Green, S., & Brammar, W. J. (1992). The ontogeny of peroxisome-proliferator-activated receptor gene expression in the mouse and rat. Proc Biol Sci, 247(1319), 83-87. https://doi.org/10.1098/rspb.1992.0012
Belury, M. A., Moya-Camarena, S. Y., Sun, H., Snyder, E., Davis, J. W., Cunningham, M. L., & Vanden Heuvel, J. P. (1998). Comparison of dose-response relationships for induction of lipid metabolizing and growth regulatory genes by peroxisome proliferators in rat liver. Toxicol Appl Pharmacol, 151(2), 254-261. https://doi.org/10.1006/taap.1998.8443
Bentley, P., Calder, I., Elcombe, C., Grasso, P., Stringer, D., & Wiegand, H. J. (1993). Hepatic peroxisome proliferation in rodents and its significance for humans. Food Chem Toxicol, 31(11), 857-907. https://doi.org/10.1016/0278-6915(93)90225-n
Bojes, H. K., Germolec, D. R., Simeonova, P., Bruccoleri, A., Schoonhoven, R., Luster, M. I., & Thurman, R. G. (1997). Antibodies to tumor necrosis factor alpha prevent increases in cell replication in liver due to the potent peroxisome proliferator, WY-14,643. Carcinogenesis, 18(4), 669-674. https://doi.org/10.1093/carcin/18.4.669
Cattley, R. C., DeLuca, J., Elcombe, C., Fenner-Crisp, P., Lake, B. G., Marsman, D. S., Pastoor, T. A., Popp, J. A., Robinson, D. E., Schwetz, B., Tugwood, J., & Wahli, W. (1998). Do peroxisome proliferating compounds pose a hepatocarcinogenic hazard to humans. Regul Toxicol Pharmacol, 27(1 Pt 1), 47-60. https://www.ncbi.nlm.nih.gov/pubmed/9629596
Cattley, R. C., Marsman, D. S., & Popp, J. A. (1991). Age-related susceptibility to the carcinogenic effect of the peroxisome proliferator WY-14,643 in rat liver. Carcinogenesis, 12(3), 469-473. https://doi.org/10.1093/carcin/12.3.469
Cattley, R. C., & Popp, J. A. (1989). Differences between the promoting activities of the peroxisome proliferator WY-14,643 and phenobarbital in rat liver. Cancer Res, 49(12), 3246-3251. https://pubmed.ncbi.nlm.nih.gov/2566380
Chow, C. C., Ong, K. M., Dougherty, E. J., & Simons, S. S. (2011). Inferring mechanisms from dose-response curves. Methods Enzymol, 487, 465-483. https://doi.org/10.1016/B978-0-12-381270-4.00016-0
Corton, J. C., Apte, U., Anderson, S. P., Limaye, P., Yoon, L., Latendresse, J., Dunn, C., Everitt, J. I., Voss, K. A., Swanson, C., Kimbrough, C., Wong, J. S., Gill, S. S., Chandraratna, R. A., Kwak, M. K., Kensler, T. W., Stulnig, T. M., Steffensen, K. R., Gustafsson, J. A., . . . Mehendale, H. M. (2004). Mimetics of caloric restriction include agonists of lipid-activated nuclear receptors. J Biol Chem, 279(44), 46204-46212. https://doi.org/10.1074/jbc.M406739200
Corton, J. C., Cunningham, M. L., Hummer, T. B., Lau, C, Meek, B, Peters, JM, Popp, JA, Rhomberg, L, Seed, J., & Klaunig, J. E. (2014). Mode of action framework analysis for receptor-mediated toxicity: The peroxisome proliferator-activated receptor alpha (PPARŒ±) as a case study. Crit Rev Toxicol, 44(1), 1-49. https://doi.org/10.3109/10408444.2013.835784
Corton, J. C., Hill, T., Sutherland, J. J., Stevens, J. L., & Rooney, J. (2020). A Set of Six Gene Expression Biomarkers Identify Rat Liver Tumorigens in Short-Term Assays. Toxicol Sci. https://doi.org/10.1093/toxsci/kfaa101
Corton, J. C., Lapinskas, P. J., & Gonzalez, F. J. (2000). Central role of PPARalpha in the mechanism of action of hepatocarcinogenic peroxisome proliferators. Mutat Res, 448(2), 139-151. https://doi.org/10.1016/s0027-5107(99)00232-8
Corton JC. (2010). Mode of action analysis and human relevance of liver tumors induced by PPARα activation. In: Hsu C-H, Stedeford T, eds. Cancer risk assessment: chemical carcinogenesis, hazard evaluation, and risk quantification. Hoboken (NJ): John Wiley & Sons, Inc, 438—81
Cunningham, M. L., Collins, B. J., Hejtmancik, M. R., Herbert, R. A., Travlos, G. S., Vallant, M. K., & Stout, M. D. (2010). Effects of the PPARα Agonist and Widely Used Antihyperlipidemic Drug Gemfibrozil on Hepatic Toxicity and Lipid Metabolism. PPAR Res, 2010. https://doi.org/10.1155/2010/681963
David, R. M., Moore, M. R., Cifone, M. A., Finney, D. C., & Guest, D. (1999). Chronic peroxisome proliferation and hepatomegaly associated with the hepatocellular tumorigenesis of di(2-ethylhexyl)phthalate and the effects of recovery. Toxicol Sci, 50(2), 195-205.https://doi.org/10.1093/toxsci/50.2.195
de Duve, C. (1996). The peroxisome in retrospect. Ann N Y Acad Sci, 804, 1-10. https://doi.org/10.1111/j.1749-6632.1996.tb18603.x
De Vos, D., Bruggeman, F. J., Westerhoff, H. V., & Bakker, B. M. (2011). How molecular competition influences fluxes in gene expression networks. PLoS One, 6(12), e28494. https://doi.org/10.1371/journal.pone.0028494
Dostal, L. A., Jenkins, W. L., & Schwetz, B. A. (1987). Hepatic peroxisome proliferation and hypolipidemic effects of di(2-ethylhexyl)phthalate in neonatal and adult rats. Toxicol Appl Pharmacol, 87(1), 81-90. https://doi.org/10.1016/0041-008x(87)90086-x
Doull, J., Cattley, R., Elcombe, C., Lake, B. G., Swenberg, J., Wilkinson, C., Williams, G., & van Gemert, M. (1999). A cancer risk assessment of di(2-ethylhexyl)phthalate: application of the new U.S. EPA Risk Assessment Guidelines. Regul Toxicol Pharmacol, 29(3), 327-357. https://doi.org/10.1006/rtph.1999.1296
Escher, P., & Wahli, W. (2000). Peroxisome proliferator-activated receptors: insight into multiple cellular functions. Mutat Res, 448(2), 121-138. https://doi.org/10.1016/s0027-5107(99)00231-6
Fitzgerald, J. E., Sanyer, J. L., Schardein, J. L., Lake, R. S., McGuire, E. J., & de la Iglesia, F. A. (1981). Carcinogen bioassay and mutagenicity studies with the hypolipidemic agent gemfibrozil. J Natl Cancer Inst, 67(5), 1105-1116. https://pubmed.ncbi.nlm.nih.gov/7029098
Gaillard, S., Grasfeder, L. L., Haeffele, C. L., Lobenhofer, E. K., Chu, T. M., Wolfinger, R., Kazmin, D., Koves, T. R., Muoio, D. M., Chang, C. Y., & McDonnell, D. P. (2006). Receptor-selective coactivators as tools to define the biology of specific receptor-coactivator pairs. Mol Cell, 24(5), 797-803. https://doi.org/10.1016/j.molcel.2006.10.012
Glauert, H. P., Eyigor, A., Tharappel, J. C., Cooper, S., Lee, E. Y., & Spear, B. T. (2006). Inhibition of hepatocarcinogenesis by the deletion of the p50 subunit of NF-kappaB in mice administered the peroxisome proliferator Wy-14,643. Toxicol Sci, 90(2), 331-336. https://doi.org/10.1093/toxsci/kfj116
Göttlicher, M., Widmark, E., Li, Q., & Gustafsson, J. A. (1992). Fatty acids activate a chimera of the clofibric acid-activated receptor and the glucocorticoid receptor. Proc Natl Acad Sci U S A, 89(10), 4653-4657. https://doi.org/10.1073/pnas.89.10.4653
Grasl-Kraupp, B., Huber, W., Timmermann-Trosiener, I., & Schulte-Hermann, R. (1993a). Peroxisomal enzyme induction uncoupled from enhanced DNA synthesis in putative preneoplastic liver foci of rats treated with a single dose of the peroxisome proliferator nafenopin. Carcinogenesis, 14(11), 2435-2437. https://doi.org/10.1093/carcin/14.11.2435
Grasl-Kraupp, B., Waldhör, T., Huber, W., & Schulte-Hermann, R. (1993b). Glutathione S-transferase isoenzyme patterns in different subtypes of enzyme-altered rat liver foci treated with the peroxisome proliferator nafenopin or with phenobarbital. Carcinogenesis, 14(11), 2407-2412. https://doi.org/10.1093/carcin/14.11.2407
Hartig, F., Stegmeier, K., Hebold, G., Özel, M., & Fahimi, H. D. (1982). Study of liver enzymes: peroxisome proliferation and tumor rates in rats at the end of carcinogenicity studies with bezafibrate and clofibrate. Annals of the New York Academy of Sciences, 386(1), 464-467. https://nyaspubs.onlinelibrary.wiley.com/doi/abs/10.1111/j.1749-6632.1982.tb21453.x
Hasmall, S. C., James, N. H., Macdonald, N., Gonzalez, F. J., Peters, J. M., & Roberts, R. A. (2000). Suppression of mouse hepatocyte apoptosis by peroxisome proliferators: role of PPARalpha and TNFalpha. Mutat Res, 448(2), 193-200. https://doi.org/10.1016/s0027-5107(99)00236-5
Hayashi, F., Tamura, H., Yamada, J., Kasai, H., & Suga, T. (1994). Characteristics of the hepatocarcinogenesis caused by dehydroepiandrosterone, a peroxisome proliferator, in male F-344 rats. Carcinogenesis, 15(10), 2215-2219. https://doi.org/10.1093/carcin/15.10.2215
Hays, T., Rusyn, I., Burns, A. M., Kennett, M. J., Ward, J. M., Gonzalez, F. J., & Peters, J. M. (2005). Role of peroxisome proliferator-activated receptor-alpha (PPARalpha) in bezafibrate-induced hepatocarcinogenesis and cholestasis. Carcinogenesis, 26(1), 219-227. https://doi.org/10.1093/carcin/bgh285
Hill, T., Rooney, J., Abedini, J., El-Masri, H., Wood, C. E., & Corton, J. C. (2020). Gene Expression Thresholds Derived From Short-Term Exposures Identify Rat Liver Tumorigens. Toxicol Sci. https://doi.org/10.1093/toxsci/kfaa102
Holden, P. R., Hasmall, S. C., James, N. H., West, D. R., Brindle, R. D., Gonzalez, F. J., Peters, J. M., & Roberts, R. A. (2000). Tumour necrosis factor alpha (TNFalpha): role in suppression of apoptosis by the peroxisome proliferator nafenopin. Cell Mol Biol (Noisy-le-grand), 46(1), 29-39. https://pubmed.ncbi.nlm.nih.gov/10726969
Igarashi, Y., Nakatsu, N., Yamashita, T., Ono, A., Ohno, Y., Urushidani, T., & Yamada, H. (2015). Open TG-GATEs: a large-scale toxicogenomics database. Nucleic Acids Res, 43(Database issue), D921-7. https://doi.org/10.1093/nar/gku955
Isenberg, J. S., Kamendulis, L. M., Smith, J. H., Ackley, D. C., Pugh, G., Lington, A. W., & Klaunig, J. E. (2000). Effects of Di-2-ethylhexyl phthalate (DEHP) on gap-junctional intercellular communication (GJIC), DNA synthesis, and peroxisomal beta oxidation (PBOX) in rat, mouse, and hamster liver. Toxicol Sci, 56(1), 73-85. https://doi.org/10.1093/toxsci/56.1.73
Isenberg, J. S., Kolaja, K. L., Ayoubi, S. A., Watkins, J. B., & Klaunig, J. E. (1997). Inhibition of WY-14,643 induced hepatic lesion growth in mice by rotenone. Carcinogenesis, 18(8), 1511-1519. https://doi.org/10.1093/carcin/18.8.1511
Issemann, I., & Green, S. (1990). Activation of a member of the steroid hormone receptor superfamily by peroxisome proliferators. Nature, 347(6294), 645-650. https://doi.org/10.1038/347645a0
Klaunig, J. E., Babich, M. A., Baetcke, K. P., Cook, J. C., Corton, J. C., David, R. M., DeLuca, J. G., Lai, D. Y., McKee, R. H., Peters, J. M., Roberts, R. A., & Fenner-Crisp, P. A. (2003). PPARalpha agonist-induced rodent tumors: modes of action and human relevance. Crit Rev Toxicol, 33(6), 655-780. https://doi.org/10.1080/713608372
Kondo, M., Miyata, K., Nagahori, H., Sumida, K., Osimitz, T. G., Cohen, S. M., Lake, B. G., & Yamada, T. (2019). Involvement of Peroxisome Proliferator-Activated Receptor-Alpha in Liver Tumor Production by Permethrin in the Female Mouse. Toxicol Sci, 168(2), 572-596. https://doi.org/10.1093/toxsci/kfz012
Koppen, A., Houtman, R., Pijnenburg, D., Jeninga, E. H., Ruijtenbeek, R., & Kalkhoven, E. (2009). Nuclear receptor-coregulator interaction profiling identifies TRIP3 as a novel peroxisome proliferator-activated receptor gamma cofactor. Mol Cell Proteomics, 8(10), 2212-2226. https://doi.org/10.1074/mcp.M900209-MCP200
Kupershmidt, I., Su, Q. J., Grewal, A., Sundaresh, S., Halperin, I., Flynn, J., Shekar, M., Wang, H., Park, J., Cui, W., Wall, G. D., Wisotzkey, R., Alag, S., Akhtari, S., & Ronaghi, M. (2010). Ontology-based meta-analysis of global collections of high-throughput public data. PLoS One, 5(9). https://doi.org/10.1371/journal.pone.0013066
Lalwani, N. D., Reddy, M. K., Qureshi, S. A., & Reddy, J. K. (1981). Development of hepatocellular carcinomas and increased peroxisomal fatty acid beta-oxidation in rats fed [4-chloro-6-(2,3-xylidino)-2-pyrimidinylthio] acetic acid (Wy-14,643) in the semipurified diet. Carcinogenesis, 2(7), 645-650. https://doi.org/10.1093/carcin/2.7.645
Lapinskas, P. J., Brown, S., Leesnitzer, L. M., Blanchard, S., Swanson, C., Cattley, R. C., & Corton, J. C. (2005). Role of PPARalpha in mediating the effects of phthalates and metabolites in the liver. Toxicology, 207(1), 149-163. https://doi.org/10.1016/j.tox.2004.09.008
Laughter, A. R., Dunn, C. S., Swanson, C. L., Howroyd, P., Cattley, R. C., & Corton, J. C. (2004). Role of the peroxisome proliferator-activated receptor alpha (PPARalpha) in responses to trichloroethylene and metabolites, trichloroacetate and dichloroacetate in mouse liver. Toxicology, 203(1-3), 83-98. https://doi.org/10.1016/j.tox.2004.06.014
Lawrence, J. W., Wollenberg, G. K., & DeLuca, J. G. (2001). Tumor necrosis factor alpha is not required for WY14,643-induced cell proliferation. Carcinogenesis, 22(3), 381-386. https://doi.org/10.1093/carcin/22.3.381
Lee, S. S., Pineau, T., Drago, J., Lee, E. J., Owens, J. W., Kroetz, D. L., Fernandez-Salguero, P. M., Westphal, H., & Gonzalez, F. J. (1995). Targeted disruption of the alpha isoform of the peroxisome proliferator-activated receptor gene in mice results in abolishment of the pleiotropic effects of peroxisome proliferators. Mol Cell Biol, 15(6), 3012-3022. https://doi.org/10.1128/mcb.15.6.3012
Lewis, R. W., Hill, T., & Corton, J. C. (2020). A set of six Gene expression biomarkers and their thresholds identify rat liver tumorigens in short-term assays. Toxicology, 443, 152547. https://doi.org/10.1016/j.tox.2020.152547
Li, G., Brocker, C. N., Xie, C., Yan, T., Noguchi, A., Krausz, K. W., Xiang, R., & Gonzalez, F. J. (2018). Hepatic peroxisome proliferator-activated receptor alpha mediates the major metabolic effects of Wy-14643. J Gastroenterol Hepatol, 33(5), 1138-1145. https://doi.org/10.1111/jgh.14046
Liu, M. H., Li, J., Shen, P., Husna, B., Tai, E. S., & Yong, E. L. (2008). A natural polymorphism in peroxisome proliferator-activated receptor-alpha hinge region attenuates transcription due to defective release of nuclear receptor corepressor from chromatin. Mol Endocrinol, 22(5), 1078-1092. https://doi.org/10.1210/me.2007-0547
Maloney, E. K., & Waxman, D. J. (1999). trans-Activation of PPARalpha and PPARgamma by structurally diverse environmental chemicals. Toxicol Appl Pharmacol, 161(2), 209-218. https://doi.org/10.1006/taap.1999.8809
Marsman, D. S., Cattley, R. C., Conway, J. G., & Popp, J. A. (1988). Relationship of hepatic peroxisome proliferation and replicative DNA synthesis to the hepatocarcinogenicity of the peroxisome proliferators di(2-ethylhexyl)phthalate and [4-chloro-6-(2,3-xylidino)-2-pyrimidinylthio]acetic acid (Wy-14,643) in rats. Cancer Res, 48(23), 6739-6744. https://pubmed.ncbi.nlm.nih.gov/3180084
Marsman, D. S., & Popp, J. A. (1994). Biological potential of basophilic hepatocellular foci and hepatic adenoma induced by the peroxisome proliferator, Wy-14,643. Carcinogenesis, 15(1), 111-117. https://doi.org/10.1093/carcin/15.1.111
Moreno, M., Lombardi, A., Silvestri, E., Senese, R., Cioffi, F., Goglia, F., Lanni, A., & de Lange, P. (2010). PPARs: Nuclear Receptors Controlled by, and Controlling, Nutrient Handling through Nuclear and Cytosolic Signaling. PPAR Res, 2010. https://doi.org/10.1155/2010/435689
Program, N. T. (2007). Toxicity studies of WY-14,643 (CAS No. 50892-23-4) administered in feed to male Sprague-Dawley rats, B6C3F1 mice, and Syrian hamsters. Toxic Rep Ser, 62), 1-136. https://pubmed.ncbi.nlm.nih.gov/24743700
Ong, K. M., Blackford, J. A., Kagan, B. L., Simons, S. S., & Chow, C. C. (2010). A theoretical framework for gene induction and experimental comparisons. Proc Natl Acad Sci U S A, 107(15), 7107-7112. https://doi.org/10.1073/pnas.0911095107
Peters, J. M., Cattley, R. C., & Gonzalez, F. J. (1997). Role of PPAR alpha in the mechanism of action of the nongenotoxic carcinogen and peroxisome proliferator Wy-14,643. Carcinogenesis, 18(11), 2029-2033. https://doi.org/10.1093/carcin/18.11.2029
Phillips, C. V., & Goodman, K. J. (2006). Causal criteria and counterfactuals; nothing more (or less) than scientific common sense. Emerg Themes Epidemiol, 3, 5. https://doi.org/10.1186/1742-7622-3-5
Qu, A., Jiang, C., Cai, Y., Kim, J. H., Tanaka, N., Ward, J. M., Shah, Y. M., & Gonzalez, F. J. (2014). Role of Myc in hepatocellular proliferation and hepatocarcinogenesis. J Hepatol, 60(2), 331-338. https://doi.org/10.1016/j.jhep.2013.09.024
Rao, M. S., & Reddy, J. K. (1996). Hepatocarcinogenesis of peroxisome proliferators. Ann N Y Acad Sci, 804, 573-587. https://doi.org/10.1111/j.1749-6632.1996.tb18646.x
Reddy, J. K., Rao, M. S., Azarnoff, D. L., & Sell, S. (1979). Mitogenic and carcinogenic effects of a hypolipidemic peroxisome proliferator, [4-chloro-6-(2,3-xylidino)-2-pyrimidinylthio]acetic acid (Wy-14, 643), in rat and mouse liver. Cancer Res, 39(1), 152-161. https://pubmed.ncbi.nlm.nih.gov/83907
Ren, H., Aleksunes, L. M., Wood, C., Vallanat, B., George, M. H., Klaassen, C. D., & Corton, J. C. (2010). Characterization of peroxisome proliferator-activated receptor alpha--independent effects of PPARalpha activators in the rodent liver: di-(2-ethylhexyl) phthalate also activates the constitutive-activated receptor. Toxicol Sci, 113(1), 45-59. https://doi.org/10.1093/toxsci/kfp251
Ren, H., Vallanat, B., Nelson, D. M., Yeung, L. W. Y., Guruge, K. S., Lam, P. K. S., Lehman-McKeeman, L. D., & Corton, J. C. (2009). Evidence for the involvement of xenobiotic-responsive nuclear receptors in transcriptional effects upon perfluoroalkyl acid exposure in diverse species. Reprod Toxicol, 27(3-4), 266-277. https://doi.org/10.1016/j.reprotox.2008.12.011
Rolfe, M., James, N. H., & Roberts, R. A. (1997). Tumour necrosis factor alpha (TNF alpha) suppresses apoptosis and induces DNA synthesis in rodent hepatocytes: a mediator of the hepatocarcinogenicity of peroxisome proliferators. Carcinogenesis, 18(11), 2277-2280. https://doi.org/10.1093/carcin/18.11.2277
Rooney, J., Hill, T., Qin, C., Sistare, F. D., & Corton, J. C. (2018). Adverse outcome pathway-driven identification of rat liver tumorigens in short-term assays. Toxicol Appl Pharmacol, 356, 99-113. https://doi.org/10.1016/j.taap.2018.07.023
Rosen, M. B., Das, K. P., Rooney, J., Abbott, B., Lau, C., & Corton, J. C. (2017). PPARα-independent transcriptional targets of perfluoroalkyl acids revealed by transcript profiling. Toxicology, 387, 95-107. https://doi.org/10.1016/j.tox.2017.05.013
Rosen, M. B., Lee, J. S., Ren, H., Vallanat, B., Liu, J., Waalkes, M. P., Abbott, B. D., Lau, C., & Corton, J. C. (2008). Toxicogenomic dissection of the perfluorooctanoic acid transcript profile in mouse liver: evidence for the involvement of nuclear receptors PPAR alpha and CAR. Toxicol Sci, 103(1), 46-56. https://doi.org/10.1093/toxsci/kfn025
Rosen, M. B., Schmid, J. R., Corton, J. C., Zehr, R. D., Das, K. P., Abbott, B. D., & Lau, C. (2010). Gene Expression Profiling in Wild-Type and PPARα-Null Mice Exposed to Perfluorooctane Sulfonate Reveals PPARα-Independent Effects. PPAR Res, 2010. https://doi.org/10.1155/2010/794739
Sanderson, L. M., de Groot, P. J., Hooiveld, G. J., Koppen, A., Kalkhoven, E., Müller, M., & Kersten, S. (2008). Effect of synthetic dietary triglycerides: a novel research paradigm for nutrigenomics. PLoS One, 3(2), e1681. https://doi.org/10.1371/journal.pone.0001681
Shah, Y. M., Morimura, K., Yang, Q., Tanabe, T., Takagi, M., & Gonzalez, F. J. (2007). Peroxisome proliferator-activated receptor alpha regulates a microRNA-mediated signaling cascade responsible for hepatocellular proliferation. Mol Cell Biol, 27(12), 4238-4247. https://doi.org/10.1128/MCB.00317-07
Simon, T. W., Budinsky, R. A., & Rowlands, J. C. (2015). A model for aryl hydrocarbon receptor-activated gene expression shows potency and efficacy changes and predicts squelching due to competition for transcription co-activators. PLoS One, 10(6), e0127952. https://doi.org/10.1371/journal.pone.0127952
Simon, T. W., Simons, S. S., Preston, R. J., Boobis, A. R., Cohen, S. M., Doerrer, N. G., Fenner-Crisp, P. A., McMullin, T. S., McQueen, C. A., Rowlands, J. C., & RISK21 Dose-Response Subteam. (2014). The use of mode of action information in risk assessment: Quantitative key events/dose-response framework for modeling the dose-response for key events. Crit Rev Toxicol, 44 Suppl 3, 17-43. https://doi.org/10.3109/10408444.2014.931925
Stäubli, W., Schweizer, W., Suter, J., & Weibel, E. R. (1977). The proliferative response of hepatic peroxidomes of neonatal rats to treatment with SU-13 437 (nafenopin). J Cell Biol, 74(3), 665-689. https://doi.org/10.1083/jcb.74.3.665
Stefanini, S., Nardacci, R., Farioli-Vecchioli, S., Pajalunga, D., & Sartori, C. (1999a). Liver and kidney peroxisomes in lactating rats and their pups after treatment with ciprofibrate. Biochemical and morphometric analysis. Cell Mol Biol (Noisy-le-grand), 45(6), 815-829. https://pubmed.ncbi.nlm.nih.gov/10541478
Stefanini, S., Nardacci, R., Farioli-Vecchioli, S., Pajalunga, D., & Sartori, C. (1999b). Liver and kidney peroxisomes in lactating rats and their pups after treatment with ciprofibrate. Biochemical and morphometric analysis. Cell Mol Biol (Noisy-le-grand), 45(6), 815-829. https://pubmed.ncbi.nlm.nih.gov/10541478
Svoboda, D. L., Saddler, T., & Auerbach, S. S. (2019). An Overview of National Toxicology Program’s Toxicogenomic Applications: DrugMatrix and ToxFX. In Advances in Computational Toxicology (pp. 141-157). Springer. https://link.springer.com/chapter/10.1007/978-3-030-16443-0_8
Takacs, M. L., & Abbott, B. D. (2007). Activation of mouse and human peroxisome proliferator-activated receptors (alpha, beta/delta, gamma) by perfluorooctanoic acid and perfluorooctane sulfonate. Toxicol Sci, 95(1), 108-117. https://doi.org/10.1093/toxsci/kfl135
Tanaka, K., Smith, P. F., Stromberg, P. C., Eydelloth, R. S., Herold, E. G., Grossman, S. J., Frank, J. D., Hertzog, P. R., Soper, K. A., & Keenan, K. P. (1992). Studies of early hepatocellular proliferation and peroxisomal proliferation in Sprague-Dawley rats treated with tumorigenic doses of clofibrate. Toxicol Appl Pharmacol, 116(1), 71-77. https://doi.org/10.1016/0041-008x(92)90146-j
Valles, E. G., Laughter, A. R., Dunn, C. S., Cannelle, S., Swanson, C. L., Cattley, R. C., & Corton, J. C. (2003). Role of the peroxisome proliferator-activated receptor alpha in responses to diisononyl phthalate. Toxicology, 191(2-3), 211-225. https://doi.org/10.1016/s0300-483x(03)00260-9
Wang, Y., Nakajima, T., Gonzalez, F. J., & Tanaka, N. (2020). PPARs as Metabolic Regulators in the Liver: Lessons from Liver-Specific PPAR-Null Mice. Int J Mol Sci, 21(6). https://doi.org/10.3390/ijms21062061
Watt, E. D., & Judson, R. S. (2018). Uncertainty quantification in ToxCast high throughput screening. PLoS One, 13(7), e0196963. https://doi.org/10.1371/journal.pone.0196963
Weglarz, T. C., & Sandgren, E. P. (2004). Cell cross-talk mediates PPARalpha null hepatocyte proliferation after peroxisome proliferator exposure. Carcinogenesis, 25(1), 107-112. https://doi.org/10.1093/carcin/bgg180
Weibel, E. R., Stäubli, W., Gnägi, H. R., & Hess, F. A. (1969). Correlated morphometric and biochemical studies on the liver cell. I. Morphometric model, stereologic methods, and normal morphometric data for rat liver. J Cell Biol, 42(1), 68-91. https://doi.org/10.1083/jcb.42.1.68
West, D. A., James, N. H., Cosulich, S. C., Holden, P. R., Brindle, R., Rolfe, M., & Roberts, R. A. (1999). Role for tumor necrosis factor alpha receptor 1 and interleukin-1 receptor in the suppression of mouse hepatocyte apoptosis by the peroxisome proliferator nafenopin. Hepatology, 30(6), 1417-1424. https://doi.org/10.1002/hep.510300612
Williams GM, Perrone C. (1995). Mechanism based risk assessment of peroxisome proliferating rodent hepatocarcinogens. In: Peroxisomes: Biology and Role in Toxicology and Disease, eds. J.K. Reddy, T.
Wolf, D. C., Moore, T., Abbott, B. D., Rosen, M. B., Das, K. P., Zehr, R. D., Lindstrom, A. B., Strynar, M. J., & Lau, C. (2008). Comparative hepatic effects of perfluorooctanoic acid and WY 14,643 in PPAR-alpha knockout and wild-type mice. Toxicol Pathol, 36(4), 632-639. https://doi.org/10.1177/0192623308318216
Woods, C. G., Kosyk, O., Bradford, B. U., Ross, P. K., Burns, A. M., Cunningham, M. L., Qu, P., Ibrahim, J. G., & Rusyn, I. (2007). Time course investigation of PPARalpha- and Kupffer cell-dependent effects of WY-14,643 in mouse liver using microarray gene expression. Toxicol Appl Pharmacol, 225(3), 267-277. https://doi.org/10.1016/j.taap.2007.08.028
Yamoto, T., Ohashi, Y., Furukawa, T., Teranishi, M., Manabe, S., & Makita, T. (1996). Change of the sex-dependent response to clofibrate in F344 rat liver during postnatal development. Toxicol Lett, 85(2), 77-83. https://doi.org/10.1016/0378-4274(96)03643-0
Yu, S., Cao, W. Q., Kashireddy, P., Meyer, K., Jia, Y., Hughes, D. E., Tan, Y., Feng, J., Yeldandi, A. V., Rao, M. S., Costa, R. H., Gonzalez, F. J., & Reddy, J. K. (2001). Human peroxisome proliferator-activated receptor alpha (PPARalpha) supports the induction of peroxisome proliferation in PPARalpha-deficient mouse liver. J Biol Chem, 276(45), 42485-42491. https://doi.org/10.1074/jbc.M106480200